Organism: Homo sapiens
Source: DisGeNet, disease

Members (19):
1. A2ML1, BRAF, EPHA2, HRAS, KAT6B, KRAS, LZTR1, MAP2K1, MAP2K2, NRAS, PTPN11, RAF1, RASA1, RASA2, RIT1, RRAS, SHOC2, SOS1, SOS2

Category: Noonan Syndrome